MNXR185100: reaction in the MetaNetX namespace

Reaction: di-trans,octa-cis-undecaprenyl diphosphate + H(+) + a mature peptidoglycan with D,D cross-links (meso-diaminopimelate containing) = a nascent peptidoglycan with D,D cross-links (meso-diaminopimelate containing)
Mass and charge balanced.
Compounds:
- di-trans,octa-cis-undecaprenyl diphosphate (MNXM1364683; chebi:58405), C55H89O7P2, charge -3, SMILES CC(C)=CCC/C(C)=C/CC/C(C)=C/CC/C(C)=C\CC/C(C)=C\CC/C(C)=C\CC/C(C)=C\CC/C(C)=C\CC/C(C)=C\CC/C(C)=C\CC/C(C)=C\COP(=O)([O-])OP(=O)([O-])[O-]
- H(+) (MNXM1; mnx:PROTON), H, charge 1, SMILES [H+]
- a mature peptidoglycan with D,D cross-links (meso-diaminopimelate containing) (MNXM744154; seedM:cpd35083), C74H111N14O40*3, charge -4, SMILES [*]O[C@@H]1O[C@H](CO)[C@@H](O[C@@H]2O[C@H](CO)[C@@H](O[*])[C@H](O)[C@H]2NC(C)=O)[C@H](O[C@H](C)C(=O)N[C@@H](C)C(=O)N[C@H](CCC(=O)N[C@@H](CCC[C@@H]([NH3+])C(=O)[O-])C(=O)N[C@H](C)C(=O)N[C@H](CCC[C@H](NC(=O)CC[C@@H](NC(=O)[C@H](C)NC(=O)[C@@H](C)O[C@H]2[C@H](O[C@@H]3O[C@H](CO)[C@@H](O[*])[C@H](O)[C@H]3NC(C)=O)C3COC(O3)[C@@H]2NC(C)=O)C(=O)[O-])C(=O)N[C@H](C)C(=O)[O-])C(=O)[O-])C(=O)[O-])[C@H]1NC(C)=O
- a nascent peptidoglycan with D,D cross-links (meso-diaminopimelate containing) (MNXM744139; seedM:cpd31441), C129H201N14O47P2*3, charge -6, SMILES [*]O[C@@H]1O[C@H](CO)[C@@H](O[C@@H]2O[C@H](CO)[C@@H](O[*])[C@H](O)[C@H]2NC(C)=O)[C@H](O[C@H](C)C(=O)N[C@@H](C)C(=O)N[C@H](CCC(=O)N[C@@H](CCC[C@@H]([NH3+])C(=O)[O-])C(=O)N[C@H](C)C(=O)N[C@H](CCC[C@H](NC(=O)CC[C@@H](NC(=O)[C@H](C)NC(=O)[C@@H](C)O[C@@H]2[C@@H](NC(C)=O)[C@@H](OP(=O)([O-])OP(=O)([O-])OC/C=C(/C)CC/C=C(/C)CC/C=C(/C)CC/C=C(/C)CC/C=C(/C)CC/C=C(/C)CC/C=C(/C)CC/C=C(/C)CC/C=C(\C)CC/C=C(\C)CCC=C(C)C)O[C@H](CO)[C@H]2O[C@@H]2O[C@H](CO)[C@@H](O[*])[C@H](O)[C@H]2NC(C)=O)C(=O)[O-])C(=O)N[C@H](C)C(=O)[O-])C(=O)[O-])C(=O)[O-])[C@H]1NC(C)=O

The same reaction in each source database:
- ModelSEED rxn43349: a nascent peptidoglycan with D,D cross-links (meso-diaminopimelate containing) = Bactoprenyl diphosphate + a mature peptidoglycan with D,D cross-links (meso-diaminopimelate containing)
